Olfr1208 (MGI:MGI:3031042)
GO-CAM causal activity model. Organism: Mus musculus.

Annotated activities:
- Or4p8 acts causally upstream of or within sensory perception of smell [sequence alignment: PMID 14611657]
- Or4p8 acts causally upstream of or within G protein-coupled receptor signaling pathway [sequence alignment: PMID 14611657]
- Or4p8 has olfactory receptor activity [sequence alignment: PMID 14611657]
Other statements:
- Or4p8 (located in membrane) [sequence alignment: PMID 14611657]